Relations of Homo sapiens RFTN2 in Comparative Toxicogenomics Database, through Pathway Commons
Gene-to-gene relations here were derived automatically, often by joining two papers through a shared chemical. They need not mean that one gene acts on the other.

RFTN2 has its expression controlled by NOG [PMID 27188386].
RFTN2 is affected by Copper [PMID 24690739]; FR900359 [PMID 37730182]; Licochalcone B [PMID 33647349]; N(alpha)-methyl-L-tryptophan [PMID 31054353]; S-(1,2-dichlorovinyl)-L-cysteine [PMID 35811015]; acrylamide [PMID 32763439]; aristolochic acid A [PMID 33212167]; benzo[a]pyrene [PMID 27901495]; bis(2-ethylhexyl) phthalate [PMID 31163220]; bisphenol A [PMID 27685785]; disulfiram [PMID 24690739]; dorsomorphin [PMID 27188386]; doxorubicin [PMID 29803840]; levonorgestrel [PMID 19074003]; lipopolysaccharide [PMID 35811015]; nickel atom [PMID 24768652, 25583101]; panobinostat [PMID 26272509, 27188386]; silicon dioxide [PMID 25895662]; sodium arsenite [PMID 34032870]; testosterone undecanoate [PMID 19074003]; trichostatin A [PMID 24935251, 26272509, 27188386]; triclosan [PMID 30510588]; valproic acid [PMID 23179753, 24383497, 25192806, 25979313, 27188386, 28001369]; vorinostat [PMID 26272509, 27188386].